L-histidine biosynthesis in Alkaliphilus oremlandii (strain OhILAs) (Clostridium oremlandii (strain OhILAs))

Class: Amino-acid biosynthesis

Sub-pathway: L-histidine from 5-phospho-alpha-D-ribose 1-diphosphate
Step 7 of 9: Histidinol-phosphate aminotransferase, gene hisC (Clos_0073), UniProt A8MEH2, EC 2.6.1.9
  L-histidinol phosphate + 2-oxoglutarate = 3-(imidazol-4-yl)-2-oxopropyl phosphate + L-glutamate [RHEA:23744]
  Cofactors: pyridoxal 5'-phosphate
  Evidence for the pathway: by sequence model
